NES (nestin)
Signalling relations curated in SPIKE. Organism: Homo sapiens.

- Upstream: MYC inhibits (-) NES by transcription regulation. MYC putative target genes [Zeller 2006, PMID 17093053]
- Upstream: RARA regulates (effect not stated) NES by transcription regulation [Lothian 1999, PMID 10222142] [Balmer 2005, PMID 16081280]